# ATP-dependent RNA helicase MSS116, mitochondrial
KEGG ortholog K17679
Symbol: MSS116
EC: 5.6.2.7

[Functional classification]
- KEGG Orthology (KO) > Brite Hierarchies > Protein families: genetic information processing > Mitochondrial biogenesis
- Enzymes > 5. Isomerases > 5.6  Isomerases altering macromolecular conformation > 5.6.2  Enzymes altering nucleic acid conformation > 5.6.2.7  DEAD-box RNA helicase
- Mitochondrial biogenesis > Mitochondrial DNA transcription, translation, and replication factors > Mitochondrial DNA replication factors > Mitochondrial DNA maintenance factors

[Genes in model organisms]
- Saccharomyces cerevisiae (budding yeast): MSS116
- Schizosaccharomyces pombe (fission yeast): mss116

[Cross-references]
- COG: COG0513
- GO: 0003724 0033592

[References]
- Huang HR et al. The splicing of yeast mitochondrial group I and group II introns requires a DEAD-box protein with RNA chaperone function. Proc Natl Acad Sci U S A 102:163-8 (2005) PMID:15618406
